A KEGG ortholog group

## Pathways
* Nucleocytoplasmic transport (map03013)
* Amyotrophic lateral sclerosis (map05014)

## Diseases
* Fetal akinesia deformation sequence (H00987)

## Functional classification
* KEGG Orthology (KO) > Brite Hierarchies > Protein families: genetic information processing > Messenger RNA biogenesis
* Messenger RNA biogenesis > Eukaryotic type > mRNA surveillance and transport factors > Transport factors > Nuclear pore complex

The ortholog described above: nuclear pore complex protein Nup88
KEGG ortholog K14318
Symbol: NUP88

## Genes in model organisms
* Homo sapiens (human): NUP88
* Mus musculus (house mouse): Nup88
* Drosophila melanogaster (fruit fly): mbo
* Arabidopsis thaliana (thale cress): MOS7
* Rattus norvegicus (rat): Nup88
* Danio rerio (zebrafish): nup88
* Oryza sativa japonica (Japanese rice): 4336930

## Cross-references
* GO: 0017056
* TC: 1.I.1.1

## References
* Hashizume C et al. Characterization of the role of the tumor marker Nup88 in mitosis. Mol Cancer 9:119 (2010) doi:10.1186/1476-4598-9-119
* Roth P et al. The Drosophila nucleoporin DNup88 localizes DNup214 and CRM1 on the nuclear envelope and attenuates NES-mediated nuclear export. J Cell Biol 163:701-6 (2003) doi:10.1083/jcb.200304046
* Fornerod M et al. The human homologue of yeast CRM1 is in a dynamic subcomplex with CAN/Nup214 and a novel nuclear pore component Nup88. EMBO J 16:807-16 (1997) PMID:9049309
